Purine-nucleoside phosphorylase (Purine nucleoside phosphorylase, pnp6, UniProt Q1LWJ1)

Organism: not recorded
EC: 2.4.2.1

Function:
The purine nucleoside phosphorylases catalyze the phosphorolytic breakdown of the N-glycosidic bond in the beta-(deoxy)ribonucleoside molecules, with the formation of the corresponding free purine bases and pentose-1-phosphate.

Reactions catalysed:
Nicotinate D-ribonucleoside + Phosphate <=> Nicotinic acid + Ribose 1-phosphate + Hydrogen Ion
Nicotinamide riboside + Phosphate => Niacinamide + Ribose 1-phosphate